glycerol biosynthesis

Organism: Saccharomyces cerevisiae S288C
Source: YeastPathways SGD 22.5

Reaction steps:
1. glycerone phosphate + NADH + H+ => NAD+ + sn-glycerol 3-phosphate (EC 1.1.1.8; 1.1.1.8-RXN)
   enzyme: glycerol-3-phosphate dehydrogenase (NAD+), encoded by GPD2 (YOL059W)
   enzyme: glycerol-3-phosphate dehydrogenase, encoded by GUT2 (YIL155C)
   enzyme: glycerol 3-phosphate dehydrogenase, encoded by GPD1 (YDL022W); inhibited by β-D-fructose 1,6-bisphosphate (competitive), ADP, NAD+ (competitive), ATP; Km glycerone phosphate 540 µM, NADH 230 µM; evidence: experimental, PMID 1499720
2. glycerol 1-phosphate + H2O => phosphate + glycerol (EC 3.1.3.21; GLYCEROL-1-PHOSPHATASE-RXN)
   enzyme: glycerol-1-phosphatase, encoded by GPP1 (YIL053W); Km glycerol 1-phosphate 3100 µM; evidence: experimental, PMID 8662716
   enzyme: glycerol-1-phosphatase, encoded by GPP2 (YER062C); Km glycerol 1-phosphate 3900 µM; evidence: experimental, PMID 8662716

Genes (5): GPD2, GUT2, GPD1, GPP1, GPP2

Identifier: PWY3O-48
Pathway class: Fatty Acid and Lipid Biosynthesis
Linked pathways: glycerone phosphate -> glycolysis I (from glucose 6-phosphate) -> superpathway of glucose fermentation
Evidence: experimental
References: PMID 12200299, 11058591, 8662716, 10705374, 8979347, 14618562, 9451815, 10978547, 8196651, 9171333

Summary:
The polyol glycerol has several biological roles in yeast. In carbon metabolism, glycerol is a major byproduct of ethanol fermentation and can be used as a sole source of carbon under aerobic conditions. In osmoregulation, glycerol acts as a key osmolyte during hyperosmotic stress and is the primary compatible solute in S. cerevisiae. Biosynthesis of glycerol, as a NADH-consuming process, also plays an important role in maintaining cytosolic redox balance during anaerobic conditions by oxidizing excess NADH to NAD. Consistent with these functions, S. cerevisiae cells defective in glycerol biosynthesis are sensitive to osmotic stress and do not exhibit anaerobic growth.

Glycerol is produced from the reduction of dihydroxyacetone phosphate via glycerol-3-phosphate dehydrogenase, consuming NADH and forming glycerol-3-phosphate. In S. cerevisiae, glycerol-3-phosphate dehydrogenase is encoded by both GPD1 and GPD2. GPD1 is induced by osmotic stress and is thought to play a role in osmoregulation, while GPD2 is induced under anaerobic conditions and may be involved in redox balancing. Glycerol-3-phosphate is subsequently dephosphorylated by glycerol-3-phosphatase, producing glycerol. There are two genes encoding for glycerol-3-phosphatase in S. cerevisiae: GPP1, which is constitutively expressed, and GPP2, which is induced during hyperosmotic stress.

References: [PMID 9451815][PMID 10978547][PMID 8196651][PMID 9171333][PMID 8662716]
